Candidate Homo sapiens genes, from OCR of the figure and alias matching: GGT1

Caption: The modular biosynthetic pathway of indole diterpenes. In the aflatrem biosynthetic gene cluster, AtmG, AtmC, AtmM and AtmB serve as GGPPS, GGT, epoxidase and IDTC, respectively.
Paper: Discovery of Unclustered Fungal Indole Diterpene Biosynthetic Pathways through Combinatorial Pathway Reassembly in Engineered Yeast. Mancheng Tang, et al. J Am Chem Soc. ;137(43):13724-13727. PMC4732561, F1
Pathway figure: The modular biosynthetic pathway of indole diterpenes
